Reaction: 3-Phosphinomethylmalate <=> Deamino-alpha-keto-demethylphosphinothricin
KEGG reaction R08888

[Equation]
3-Phosphinomethylmalate <=> Deamino-alpha-keto-demethylphosphinothricin

[Compounds]
Deamino-alpha-keto-demethylphosphinothricin (C17948, C4H7O5P)
3-Phosphinomethylmalate (C21372, C5H9O7P)

[Substrate-product pairs]
Deamino-alpha-keto-demethylphosphinothricin / 3-Phosphinomethylmalate (RC00114)

[Pathways]
Phosphonate and phosphinate metabolism (map00440)
Biosynthesis of secondary metabolites (map01110)

[Comment]
multi-step reaction (similar to R01899+R00268)
enzyme not yet characterized
incomplete reaction
